Protein localization

Organism: Homo sapiens
Source: Reactome R-HSA-9609507; GO: intracellular protein localization (GO:0008104)

Protein localization encompasses the processes that establish and maintain proteins at specific locations. Mechanisms that target proteins to particular locations in the cell typically involve a motif in the targeted protein that interacts with proteins located at the destination (reviewed in Bauer et al. 2015).
Mitochondrial proteins encoded in the nucleus may be targeted to the outer membrane, intermembrane space, inner membrane, or the matrix (reviewed in Kutik et al. 2007, Milenkovic et al. 2007, Bolender et al. 2008, Ender and Yamano 2009, Wiedemann and Pfanner 2017, Kang et al. 2018). A presequence or an internal targeting sequence causes a protein in the cytosol to interact with the TOMM40:TOMM70 complex in the outer mitochondrial membrane. After passage across the outer membrane, sequence motifs cause proteins to be targeted to the outer membrane via the SAMM50 complex, to the inner membrane via the TIMM22 or TIMM23 complexes, to the matrix via the TIMM23 complex, or proteins may fold and remain in the intermembrane space.
All of the proteins contained in the peroxisomal matrix are imported from the cytosol by a unique mechanism that does not require the imported proteins to be unfolded as they cross the membrane (reviewed in Ma et al. 2011, Fujiki et al. 2014, Francisco et al. 2017). In the cytosol, receptor proteins, PEX5 and PEX7, bind to specific sequence motifs in cargo proteins and then interact with a protein complex containing PEX13, PEX14, PEX2, PEX10, and PEX12 in the peroxisome membrane. The cargo proteins then pass through a proteinaceous channel in the membrane and PEX5 is recycled by a mechanism involving ubiquitination and deubiquitination.
Most peroxisomal membrane proteins (PMPs) are inserted into the peroxisomal membrane by the receptor-chaperone PEX19 and the docking receptor PEX3 (reviewed in Ma et al. 2011, Fujiki et al. 2014). PEX19 binds the PMP as it is translated in the cytosol. The PEX19:PMP complex then interacts with PEX3 located in the peroxisomal membrane. Through a mechanism that is not yet clear, the PMP is inserted into the peroxisomal membrane and PEX19 dissociates from PEX3.
Evidence (PubMed): 19453276, 25177298, 28301740, 28787099, 28765093, 26172624, 17998403, 17696772, 21464226, 18174896

Child pathways:
- Mitochondrial protein import
- Insertion of tail-anchored proteins into the endoplasmic reticulum membrane
- Class I peroxisomal membrane protein import
- Peroxisomal protein import

Participating genes (sub-pathways included) (164): ABCD1, ABCD2, ABCD3, ACAA1, ACBD5, ACO2, ACOT2, ACOT4, ACOT8, ACOX1, ACOX2, ACOX3, AGPS, AGXT, ALDH3A2, AMACR, APP, ATAD1, ATP5F1A, ATP5F1B, ATP5MC1, BAAT, BAG6, BCS1L, CAMLG, CAT, CHCHD10, CHCHD2, CHCHD3, CHCHD4, CHCHD5, CHCHD7, CMC2, CMC4, COA4, COA6, COQ2, COX17, COX19, CRAT, CROT, CS, CYB5A, CYC1, DAO, DDO, DECR2, DHRS4, DNAJC19, ECH1, ECI2, EHHADH, EMD, EPHX2, FIS1, FXN, GDAP1, GET1, GET3, GET4, GFER, GNPAT, GRPEL1, GRPEL2, GSTK1, HACL1, HAO1, HAO2, HMGCL, HMOX1, HSCB, HSD17B4, HSPA9, HSPD1, IDE, IDH1, IDH3G, LDHD, LONP2, MLYCD, MPV17, MTX1, MTX2, NDUFB8, NOS2, NUDT19, NUDT7, OTC, OTOF, PAM16, PAOX, PECR, PEX1, PEX10, PEX11B, PEX12, PEX13, PEX14, PEX16, PEX19, PEX2, PEX26, PEX3, PEX5, PEX6, PEX7, PHYH, PIPOX, PITRM1, PMPCA, PMPCB, PRNP, PXMP2, PXMP4, RPS27A, SAMM50, SCP2, SEC61B, SEC61G, SERP1, SGTA, SLC25A12, SLC25A13, SLC25A17, SLC25A4, SLC25A6, SLC27A2, STX1A, STX5, TAFAZZIN, TIMM10, TIMM10B, TIMM13, TIMM17A, TIMM17B, TIMM21, TIMM22, TIMM23, TIMM44, TIMM50, TIMM8A, TIMM8B, TIMM9, TOMM20, TOMM22, TOMM40, TOMM5, TOMM6, TOMM7, TOMM70, TYSND1, UBA52, UBB, UBC, UBE2D1, UBE2D2, UBE2D3, UBE2J2, UBL4A, USP9X, VAMP2, VAPA, VDAC1, ZFAND6